MNXR201753: reaction in the MetaNetX namespace

Reaction: propanoate (MNXM1094052) [side 1] + estrone 3-sulfate (MNXM727399) [side 2] = propanoate (MNXM1094052) [side 2] + estrone 3-sulfate (MNXM727399) [side 1]
Mass and charge balanced. Transport between compartments.
Compounds:
- propanoate (MNXM1094052; chebi:17272), C3H5O2, charge -1, SMILES CCC(=O)[O-]
- estrone 3-sulfate (MNXM727399; chebi:60050), C18H21O5S, charge -1, SMILES C[C@]12CC[C@@H]3C4=C(C=C(OS(=O)(=O)[O-])C=C4)CC[C@H]3[C@@H]1CCC2=O

The same reaction in each source database:
- Rhea 72555: propanoate(in) + estrone 3-sulfate(out) = propanoate(out) + estrone 3-sulfate(in)
